Neurological Symptoms of COVID-19: The Zonulin Hypothesis
Neurological Symptoms of COVID-19: The Zonulin Hypothesis. Sílvia Llorens, et al. Front Immunol. 2021;12:665300. PMC8107207, F1

Hypothesis illustrated. Upper panel (A) Scheme of the SARS-CoV-2 journey towards to the brain: 1.-Infected lungs. 2.- The pulmonary mucus clearance system. 3.- Enteroinvasion. 4.- An increased intestinal permeability allows the virus to access the bloodstream and spread. 5.- Haematogenous route. 6.- Neuroinvasion. Lower panel (B) SARS-CoV-2 virus reaches the intestine protected by the mucus from infected lungs. The virus can bind and activate the TLR4, which via MyD-88 could activate both zonulin and proinflammatory cytokines expression. Zonulin, secreted to the lumen, binds with PAR2 inducing disassembling of TJ. Now, the virus can use the paracellular pathway to access the circulatory system and reach the brain. Zonulin can also access to the bloodstream. Then, the virus, via brain zonulin receptor, can induce expression of zonulin and consequently increase permeability of the BBB by inducing disassembling of TJ. This causes neuroinvasion of the virus. TLR4, toll-like receptor 4; MyD-88, myeloid differentiation primary response gene 88; PAR2, protease-activated receptor 2; TJ, tight junctions; IEB, intestinal epithelial barrier; BBB, blood-brain barrier. Created with BioRender.com.
